Category: Congenital clubfoot
Organism: Homo sapiens
Source: DisGeNet, disease

Members (4):
- CHST14, LMX1B, MTHFR, PITX1